Pathway figure: Dual effect of p53 on autophagy
Paper: p53-Mediated Tumor Suppression: DNA-Damage Response and Alternative Mechanisms. Consuelo Pitolli, et al. Cancers (Basel). 2019 Dec;11(12):1983. PMC6966539, Figure 3
Text mining of the figure suggests these Homo sapiens genes: PINK1, ULK1, ATG7, MTOR

Caption: Dual effect of p53 on autophagy. Multiple mechanisms have implicated p53 in the regulation of autophagy with both repressing and promoting effects. Regulation of DRAM, Ulk1, Atg7, and Isg20L1 results in promotion of autophagy, whereas repression of PINK1 results in promotion of mitophagy. Effect on AMPK/mTOR pathway negatively influences autophagy and similar effect has been ascribed to cytoplasmic functions of p53.
